D-xylulose 1,5-bisphosphate + H2O = D-xylulose 5-phosphate + phosphate
Rhea reaction RHEA:54548

Left side:
- D-xylulose 1,5-bisphosphate [D-xylulose 1,5-bisphosphate(4−)]: CHEBI:138268; formula C5H8O11P2, charge -4; SMILES O=C(COP(=O)([O-])[O-])[C@@H](O)[C@H](O)COP(=O)([O-])[O-]
- H2O [water]: CHEBI:15377; formula H2O, charge 0; SMILES O
Right side:
- D-xylulose 5-phosphate [D-xylulose 5-phosphate(2−)]: CHEBI:57737; formula C5H9O8P, charge -2; SMILES O=C(CO)[C@@H](O)[C@H](O)COP(=O)([O-])[O-]
- phosphate [hydrogenphosphate]: CHEBI:43474; formula HO4P, charge -2; SMILES O=P([O-])([O-])O
Reaction SMILES (left to right): O=C(COP(=O)([O-])[O-])[C@@H](O)[C@H](O)COP(=O)([O-])[O-].[H]O[H]>>O=C(CO)[C@@H](O)[C@H](O)COP(=O)([O-])[O-].O=P([O-])([O-])O
Status: approved, chemically balanced.

Enzymes curated in Swiss-Prot (2 proteins, 2 organisms):
- Arabidopsis thaliana (Mouse-ear cress): CBBY, CBBY-like protein (Q94K71; experimental; PMID:27246049)
- Cereibacter sphaeroides (Rhodobacter sphaeroides): cbbY, Protein CbbY (P95649; experimental; PMID:27246049)

Literature: PMID:27246049
